Text mining of the figure suggests these Homo sapiens genes: GPR68, GPR4, GPR132, GPR65, RHO

Caption: Proton-sensing GPCR-related signaling pathway. A reduction in extracellular pH enables the activation of GPR68, GPR4, GPR65, and GPR132 receptors located on the cell membrane. The coupling of Gαq proteins can inhibit cell proliferation, migration, and adhesion. The coupling of Gαs proteins has been demonstrated to reduce cell adhesion and inflammation levels. Furthermore, Gαs proteins play a role in inflammatory regulation, with the activation of G12/13 and the inhibition of pro-inflammatory cytokine secretion. This figure was created using BioRender. Abbreviations: PLC: phospholipase C; AC: adenylate cyclase; cAMP: cyclic adenosine monophosphate; Rho: Ras homologous; ROCK: Rho-associated protein kinase; Ras: Rat sarcoma; ERK: extracellular signal-regulated kinase; PKA: protein kinase A; NF-κB: nuclear factor kappa-B
Paper: Proton-Sensing G Protein-Coupled Receptors and Their Potential Role in Exercise Regulation of Arterial Function. Fengzhi Yu, et al. Biomolecules. 2025 Jun;15(6). PMC12191077, F1
Pathway figure: Proton-sensing GPCR-related signaling pathway
